Changes in the pRb and p53 pathway promoting cell cycle passage in high-grade central chondrosarcoma, as found in the present and previous studies
Central chondrosarcoma progression is associated with pRb pathway alterations: CDK4 down-regulation and p16 overexpression inhibit cell growth in vitro. Yvonne M Schrage, et al. J Cell Mol Med. 2009 Sep;13(9a):2843-2852. PMC4498940, F3

Changes in the pRb and p53 pathway promoting cell cycle passage in high-grade central chondrosarcoma, as found in the present and previous studies. Correlations are positive, unless stated otherwise.

Possible Homo sapiens genes, matched automatically to the figure's text: CCND1, CDK4, MDM2
